Subunit: VWF
Organism: Homo sapiens

Complexes listed under this subunit:
1. F8, VWF [KEGG-MEDICUS]
2. VWF x2 [PDB; PDB:7wn6, PDB:7wpq, PDB:7wpp, PDB:8d3d, PDB:3gxb, PDB:7wqt, PDB:4c29, PDB:7wpr]